Source: MetaCyc pathway diagram

Processes:
1. rubber + IPP => rubber + diphosphate
   catalysed by: rubber transferase complex 1 (HTR1-REF brdging protein, rubber elongation factor, rubber transferase); rubber cis-polyprenyltransferase HRT2
2. (2E,6E)-farnesyl diphosphate + IPP => 2-cis,6-trans,10-trans-geranylgeranyl diphosphate + diphosphate
   catalysed by: rubber transferase complex 1 (HTR1-REF brdging protein, rubber elongation factor, rubber transferase)

The pathway described above is: rubber biosynthesis

Identifier: PWY-5815
